AT5G14980, esterase/lipase/thioesterase family protein (Arabidopsis thaliana)

Lipid-related gene in the LIPID MAPS Proteome Database (LMP010182). Gene ID 831350. UniProt Q9LFQ7.

Synonyms: F2G14.100; F2G14_100
Reactome pathways: Acyl chain remodeling of DAG and TAG; Arachidonate production from DAG; Effects of PIP2 hydrolysis; G alpha (q) signalling events; GPCR downstream signaling; Gastrin-CREB signalling pathway via PKC and MAPK; Glycerophospholipid biosynthesis; Hemostasis; Hormone-sensitive lipase (HSL)-mediated triacylglycerol hydrolysis; Lipid digestion, mobilization, and transport; Metabolism; Metabolism of lipids and lipoproteins; Phospholipid metabolism; Platelet activation, signaling and aggregation; Signal Transduction; Signaling by GPCR
Domains: Alpha/Beta hydrolase fold; Lysophospholipase_put